purine nucleotides degradation II (aerobic)

Source: MetaCyc pathway diagram

Identifier: PWY-6353

Processes:
1. H2O + AMP => phosphate + adenosine
   catalysed by: 5'-NT; cN-I (needs or is activated by ADP, Mg2+, GTP); PhoA; 5'-nucleotidase (needs or is activated by Mg2+, Cu2+) (inhibited by adenosine, phosphate, cyclic-AMP, cyclic-GMP)
2. H+ + adenosine + H2O => ammonium + inosine
   catalysed by: adenosine deaminase; adenosine deaminase (inhibited by 2'-deoxycoformycin, EHNA); Add (inhibited by coformycin, p-chloromercuribenzoate)
3. phosphate + inosine <=> hypoxanthine + α-D-ribose-1-phosphate
   catalysed by: PpnP; PNP; DeoD (inhibited by N(6)-methylformycin A, formycin A, formycin B); XapA
4. NAD+ + hypoxanthine + H2O => xanthine + H+ + NADH
   catalysed by: purine hydroxylase (purine hydroxylase α subunit, purine hydroxylase γ subunit, purine hydroxylase β subunit, purine hydroxylase δ subunit); At4G34890 (inhibited by potassium cyanide, allopurinol, p-hydroxymercuribenzoate); putative xanthine dehydrogenase (XdhB, XdhA, XdhC); xanthine oxidoreductase; XD
5. H2O + GMP => guanosine + phosphate
   catalysed by: cN-II; YrfG; 5'-nucleotidase (needs or is activated by Cu2+, Mg2+) (inhibited by cyclic-GMP, cyclic-AMP, adenosine, Cd2+, Pb2+, phosphate)
6. phosphate + guanosine <=> α-D-ribose-1-phosphate + guanine
   catalysed by: PpnP; DeoD; guanosine phosphorylase; guanosine phosphorylase (inhibited by p-chloromercuribenzoate); PNP; XapA
7. H+ + H2O + guanine => xanthine + ammonium
   catalysed by: GuaD (needs or is activated by Zn2+) (inhibited by o-phenanthroline); guanine deaminase; guanine deaminase (inhibited by adenine, guanosine, p-chloromercuribenzoate, allopurinol, lumazine, fluoride, adenosine); guanine deaminase (inhibited by Zn2+); guanine deaminase (needs or is activated by Zn2+ [cytoplasm], Mn2+ [cytoplasm]) (inhibited by 5-amino-4-imidazolecarboxyamide [cytoplasm], p-hydroxymercuribenzoate [cytoplasm])
8. xanthine + NAD+ + H2O <=> urate + H+ + NADH
   catalysed by: xanthine oxidoreductase; xanthine oxidase; XD; xanthine dehydrogenase (xanthine dehydrogenase α subunit, xanthine dehydrogenase β subunit, xanthine dehydrogenase γ subunit) (needs or is activated by Se0, MoO2-molybdopterin cofactor, FAD, an iron-sulfur cluster) (inhibited by hydrogen cyanide); xanthine dehydrogenase; XDH; putative xanthine dehydrogenase (XdhB, XdhA, XdhC); At4G34890 (inhibited by allopurinol, potassium cyanide, p-hydroxymercuribenzoate)
9. α-D-ribose-1-phosphate + xanthine <=> phosphate + xanthosine
   catalysed by: purine nucleoside phosphorylase; PNP; PpnP; XapA
10. IMP + NAD+ + H2O <=> NADH + XMP + H+
   catalysed by: GuaB (needs or is activated by Rb+, Cs+, K+, ammonium) (inhibited by GMP, ribavirin-5'-monophosphate, 3-deaza-GMP); IMPD 2; IMPDH; IMPD 1 (inhibited by mizoribine 5'-monophosphate); inosine-5'-monophosphate dehydrogenase; IMP dehydrogenase
11. H2O + XMP => xanthosine + phosphate
   catalysed by: 5'-NT; cN-II
